An enzyme

## Reaction
- (indol-3-yl)acetaldehyde + H2O + O2 = (indol-3-yl)acetate + H2O2

## Reactions in KEGG
- Indole-3-acetaldehyde + Oxygen + H2O <=> Indole-3-acetate + Hydrogen peroxide (R02681)

## Substrates
- (indol-3-yl)acetaldehyde; H2O; O2

## Products
- (indol-3-yl)acetate; H2O2

## Pathways
- Tryptophan metabolism (map00380)
- Metabolic pathways (map01100)

This enzyme is indole-3-acetaldehyde oxidase.
EC 1.2.3.7
Class: Oxidoreductases > Acting on the aldehyde or oxo group of donors > With oxygen as acceptor
Systematic name: (indol-3-yl)acetaldehyde:oxygen oxidoreductase
Also called: indoleacetaldehyde oxidase; IAAld oxidase; AO1; indole-3-acetaldehyde:oxygen oxidoreductase

## Comment
- A hemoprotein. This enzyme is an isoform of aldehyde oxidase (EC 1.2.3.1). It has a preference for aldehydes having an indole-ring structure as substrate [6,7]. It may play a role in plant hormone biosynthesis as its activity is higher in the auxin-overproducing mutant, super-root1, than in wild-type Arabidopsis thaliana [7]. While (indol-3-yl)acetaldehyde is the preferred substrate, it also oxidizes indole-3-carbaldehyde and acetaldehyde, but more slowly. The enzyme from maize contains FAD, iron and molybdenum [4].

## Orthologs
- benzaldehyde dehydrogenase (NAD+) / indole-3-acetaldehyde oxidase (AAO4, K22417): Arabidopsis AO4
- indole-3-acetaldehyde oxidase (AAO1_2, K11817): Arabidopsis AAO2, AO1

## History
- EC 1.2.3.7 created 1984, modified 2004, modified 2006

## References
- Bower PJ et al. Cucumber Seedling Indoleacetaldehyde Oxidase. Plant Physiol 61:107-110 (1978) PMID:16660220
- Miyata et al. Indole-3-acetaldehyde oxidase of pea-seedlings. Physiol Plant 51:402-406 (1981)
- Rajagopal and R. Metabolism of indole-3-acetaldehyde. III. Some characteristics of the aldehyde oxidase of Avena coleoptiles. Physiol Plant 24:272-281 (1971)
- Koshiba T et al. Purification and Properties of Flavin- and Molybdenum-Containing Aldehyde Oxidase from Coleoptiles of Maize. Plant Physiol 110:781-789 (1996) PMID:12226218
- Koshiba T and Matsuyama H. An in Vitro System of Indole-3-Acetic Acid Formation from Tryptophan in Maize (Zea mays) Coleoptile Extracts. Plant Physiol 102:1319-1324 (1993) PMID:12231908
- Sekimoto H et al. Molecular cloning and characterization of aldehyde oxidases in Arabidopsis thaliana. Plant Cell Physiol 39:433-42 (1998) PMID:9615466
- Seo M et al. Higher activity of an aldehyde oxidase in the auxin-overproducing superroot1 mutant of Arabidopsis thaliana. Plant Physiol 116:687-93 (1998) PMID:9489015
